Enzymes (part 17 of 31)
KEGG BRITE hierarchy ko01000

[2. Transferases]
      K00931 proB; glutamate 5-kinase [EC:2.7.2.11]
      K12657 ALDH18A1, P5CS; delta-1-pyrroline-5-carboxylate synthetase [EC:2.7.2.11 1.2.1.41]
    2.7.2.12 acetate kinase (diphosphate)
    2.7.2.14 branched-chain-fatty-acid kinase
    2.7.2.15 propionate kinase
      K00932 tdcD; propionate kinase [EC:2.7.2.15]
      K19697 pduW; propionate kinase [EC:2.7.2.15]
    2.7.2.16 2-phosphoglycerate kinase
      K05715 2PGK; 2-phosphoglycerate kinase [EC:2.7.2.16]
    2.7.2.17 [amino-group carrier protein]-L-2-aminoadipate 6-kinase
      K05828 lysZ, argB; [amino group carrier protein]-L-2-aminoadipate/L-glutamate 6-kinase [EC:2.7.2.17 2.7.2.19]
    2.7.2.18 fatty acid kinase
      K07030 fakA; fatty acid kinase [EC:2.7.2.18]
    2.7.2.19 [amino-group carrier protein]-L-glutamate 6-kinase
      K05828 lysZ, argB; [amino group carrier protein]-L-2-aminoadipate/L-glutamate 6-kinase [EC:2.7.2.17 2.7.2.19]
  2.7.3 Phosphotransferases with a nitrogenous group as acceptor
    2.7.3.1 guanidinoacetate kinase
    2.7.3.2 creatine kinase
      K00933 E2.7.3.2; creatine kinase [EC:2.7.3.2]
      K27382 CKM; creatine kinase M-type [EC:2.7.3.2]
    2.7.3.3 arginine kinase
      K00934 E2.7.3.3; arginine kinase [EC:2.7.3.3]
    2.7.3.4 taurocyamine kinase
    2.7.3.5 lombricine kinase
      K25364 LK; lombricine kinase [EC:2.7.3.5]
    2.7.3.6 hypotaurocyamine kinase
    2.7.3.7 opheline kinase
    2.7.3.8 ammonia kinase
    2.7.3.9 phosphoenolpyruvate---protein phosphotransferase
      K08483 ptsI; phosphoenolpyruvate-protein phosphotransferase (PTS system enzyme I) [EC:2.7.3.9]
      K08484 ptsP; phosphotransferase system, enzyme I, PtsP [EC:2.7.3.9]
      K23991 ptsA, fryA; multiphosphoryl transfer protein [EC:2.7.3.9 2.7.1.-]
      K23993 fruB; multiphosphoryl transfer protein [EC:2.7.3.9 2.7.1.202]
    2.7.3.10 agmatine kinase
    2.7.3.13 glutamine kinase
      K22424 E2.7.3.13; glutamine kinase [EC:2.7.3.13]
  2.7.4 Phosphotransferases with a phosphate group as acceptor
    2.7.4.1 ATP-polyphosphate phosphotransferase
      K00937 ppk1; polyphosphate kinase [EC:2.7.4.1]
      K27692 VTC4; vacuolar transporter chaperone complex subunit 4 [EC:2.7.4.1]
    2.7.4.2 phosphomevalonate kinase
      K00938 E2.7.4.2, mvaK2; phosphomevalonate kinase [EC:2.7.4.2]
      K13273 PMVK; phosphomevalonate kinase [EC:2.7.4.2]
    2.7.4.3 adenylate kinase
      K00939 adk, AK; adenylate kinase [EC:2.7.4.3]
      K18532 AK6, FAP7; adenylate kinase [EC:2.7.4.3]
      K18533 AK9; adenylate/nucleoside-diphosphate kinase [EC:2.7.4.3 2.7.4.6]
    2.7.4.4 nucleoside-phosphate kinase
    2.7.4.6 nucleoside-diphosphate kinase
      K00940 ndk, NME; nucleoside-diphosphate kinase [EC:2.7.4.6]
      K18533 AK9; adenylate/nucleoside-diphosphate kinase [EC:2.7.4.3 2.7.4.6]
    2.7.4.7 phosphooxymethylpyrimidine kinase
      K00877 THI20; hydroxymethylpyrimidine/phosphomethylpyrimidine kinase / thiaminase [EC:2.7.1.49 2.7.4.7 3.5.99.2]
      K00941 thiD; hydroxymethylpyrimidine/phosphomethylpyrimidine kinase [EC:2.7.1.49 2.7.4.7]
      K14153 thiDE; hydroxymethylpyrimidine kinase / phosphomethylpyrimidine kinase / thiamine-phosphate diphosphorylase [EC:2.7.1.49 2.7.4.7 2.5.1.3]
      K21219 thiDN; hydroxymethylpyrimidine kinase / phosphomethylpyrimidine kinase / thiamine-phosphate diphosphorylase [EC:2.7.1.49 2.7.4.7 2.5.1.3]
    2.7.4.8 guanylate kinase
      K00942 gmk, GUK1; guanylate kinase [EC:2.7.4.8]
    2.7.4.9 dTMP kinase
      K00943 tmk, DTYMK; dTMP kinase [EC:2.7.4.9]
    2.7.4.10 nucleoside-triphosphate---adenylate kinase
      K00944 AK3; nucleoside-triphosphate--adenylate kinase [EC:2.7.4.10]
    2.7.4.11 (deoxy)adenylate kinase
    2.7.4.12 T2-induced deoxynucleotide kinase
      K19797 gp1; Straboviridae T-even-induced deoxynucleotide kinase [EC:2.7.4.12]
    2.7.4.13 (deoxy)nucleoside-phosphate kinase
      K21500 dnk; Demerecviridae deoxynucleoside-5'-monophosphate kinase [EC:2.7.4.13]
    2.7.4.14 UMP/CMP kinase
      K13800 CMPK1, UMPK; UMP-CMP kinase [EC:2.7.4.14]
      K13809 CMPK2; UMP-CMP kinase 2, mitochondrial [EC:2.7.4.14]
    2.7.4.15 thiamine-diphosphate kinase
    2.7.4.16 thiamine-phosphate kinase
      K00946 thiL; thiamine-monophosphate kinase [EC:2.7.4.16]
    2.7.4.17 3-phosphoglyceroyl-phosphate---polyphosphate phosphotransferase
    2.7.4.18 farnesyl-diphosphate kinase
    2.7.4.19 5-methyldeoxycytidine-5'-phosphate kinase
    2.7.4.20 dolichyl-diphosphate---polyphosphate phosphotransferase
    2.7.4.21 inositol-hexakisphosphate 5-kinase
      K07756 IP6K, IHPK; inositol-hexakisphosphate 5-kinase [EC:2.7.4.21]
    2.7.4.22 UMP kinase
      K09903 pyrH; uridylate kinase [EC:2.7.4.22]
    2.7.4.23 ribose 1,5-bisphosphate phosphokinase
      K05774 phnN; ribose 1,5-bisphosphokinase [EC:2.7.4.23]
    2.7.4.24 diphosphoinositol-pentakisphosphate 1-kinase
      K13024 PPIP5K, VIP; inositol-hexakisphosphate/diphosphoinositol-pentakisphosphate 1-kinase [EC:2.7.4.24]
    2.7.4.25 (d)CMP kinase
      K00945 cmk; CMP/dCMP kinase [EC:2.7.4.25]
      K13799 panC-cmk; pantoate ligase / CMP/dCMP kinase [EC:6.3.2.1 2.7.4.25]
    2.7.4.26 isopentenyl phosphate kinase
      K06981 ipk; isopentenyl phosphate kinase [EC:2.7.4.26]
    2.7.4.27 [pyruvate, phosphate dikinase]-phosphate phosphotransferase
      K20115 RP; [pyruvate, phosphate dikinase]-phosphate phosphotransferase / [pyruvate, phosphate dikinase] kinase [EC:2.7.4.27 2.7.11.32]
    2.7.4.28 [pyruvate, water dikinase]-phosphate phosphotransferase
      K09773 ppsR; [pyruvate, water dikinase]-phosphate phosphotransferase / [pyruvate, water dikinase] kinase [EC:2.7.4.28 2.7.11.33]
    2.7.4.29 Kdo2-lipid A phosphotransferase
      K19803 lpxT; Kdo2-lipid A phosphotransferase [EC:2.7.4.29]
    2.7.4.31 [5-(aminomethyl)furan-3-yl]methyl phosphate kinase
      K07144 mfnE; 5-(aminomethyl)-3-furanmethanol phosphate kinase [EC:2.7.4.31]
    2.7.4.32 farnesyl phosphate kinase
    2.7.4.33 AMP-polyphosphate phosphotransferase
      K23753 ppk2, pap; AMP-polyphosphate phosphotransferase [EC:2.7.4.33]
    2.7.4.34 GDP-polyphosphate phosphotransferase
      K22468 ppk2; polyphosphate kinase [EC:2.7.4.34]
  2.7.6 Diphosphotransferases
    2.7.6.1 ribose-phosphate diphosphokinase
      K00948 PRPS, prsA; ribose-phosphate pyrophosphokinase [EC:2.7.6.1]
    2.7.6.2 thiamine diphosphokinase
      K00949 thiN, TPK1, THI80; thiamine pyrophosphokinase [EC:2.7.6.2]
    2.7.6.3 2-amino-4-hydroxy-6-hydroxymethyldihydropteridine diphosphokinase
      K00950 folK; 2-amino-4-hydroxy-6-hydroxymethyldihydropteridine diphosphokinase [EC:2.7.6.3]
      K07142 mptE; 2-amino-4-hydroxy-6-hydroxymethyldihydropteridine diphosphokinase [EC:2.7.6.3]
      K13939 FOL1; dihydroneopterin aldolase / 2-amino-4-hydroxy-6-hydroxymethyldihydropteridine diphosphokinase / dihydropteroate synthase [EC:4.1.2.25 2.7.6.3 2.5.1.15]
      K13940 sulD; dihydroneopterin aldolase / 2-amino-4-hydroxy-6-hydroxymethyldihydropteridine diphosphokinase [EC:4.1.2.25 2.7.6.3]
      K13941 folKP; 2-amino-4-hydroxy-6-hydroxymethyldihydropteridine diphosphokinase / dihydropteroate synthase [EC:2.7.6.3 2.5.1.15]
    2.7.6.4 nucleotide diphosphokinase
    2.7.6.5 GTP diphosphokinase
      K00951 relA; GTP pyrophosphokinase [EC:2.7.6.5]
      K01139 spoT; GTP diphosphokinase / guanosine-3',5'-bis(diphosphate) 3'-diphosphatase [EC:2.7.6.5 3.1.7.2]
      K07816 E2.7.6.5; GTP pyrophosphokinase [EC:2.7.6.5]
  2.7.7 Nucleotidyltransferases
    2.7.7.1 nicotinamide-nucleotide adenylyltransferase
      K00952 nadM; nicotinamide-nucleotide adenylyltransferase [EC:2.7.7.1]
      K06210 NMNAT; nicotinamide mononucleotide adenylyltransferase [EC:2.7.7.1 2.7.7.18]
      K06211 nadR; HTH-type transcriptional regulator, transcriptional repressor of NAD biosynthesis genes [EC:2.7.7.1 2.7.1.22]
      K13522 K13522, nadM; bifunctional NMN adenylyltransferase/nudix hydrolase [EC:2.7.7.1 3.6.1.-]
      K19785 POF1; nicotinamide-nucleotide adenylyltransferase [EC:2.7.7.1]
    2.7.7.2 FAD synthase
      K00953 FLAD1; FAD synthetase [EC:2.7.7.2]
      K11753 ribF; riboflavin kinase / FMN adenylyltransferase [EC:2.7.1.26 2.7.7.2]
      K14656 ribL; FAD synthetase [EC:2.7.7.2]
      K22949 RIBF; FAD synthetase [EC:2.7.7.2]
    2.7.7.3 pantetheine-phosphate adenylyltransferase
      K00954 E2.7.7.3A, coaD, kdtB; pantetheine-phosphate adenylyltransferase [EC:2.7.7.3]
      K02201 E2.7.7.3B; pantetheine-phosphate adenylyltransferase [EC:2.7.7.3]
      K02318 COASY; phosphopantetheine adenylyltransferase / dephospho-CoA kinase [EC:2.7.7.3 2.7.1.24]
    2.7.7.4 sulfate adenylyltransferase
      K00955 cysNC; bifunctional enzyme CysN/CysC [EC:2.7.7.4 2.7.1.25]
      K00956 cysN; sulfate adenylyltransferase subunit 1 [EC:2.7.7.4]
      K00957 cysD; sulfate adenylyltransferase subunit 2 [EC:2.7.7.4]
      K00958 sat, met3; sulfate adenylyltransferase [EC:2.7.7.4]
      K13811 PAPSS; 3'-phosphoadenosine 5'-phosphosulfate synthase [EC:2.7.7.4 2.7.1.25]
    2.7.7.5 sulfate adenylyltransferase (ADP)
      K00988 APA1_2; sulfate adenylyltransferase (ADP) / ATP adenylyltransferase [EC:2.7.7.5 2.7.7.53]
      K22966 HINT4; sulfate adenylyltransferase (ADP) / adenylylsulfatase [EC:2.7.7.5 3.6.2.1]
    2.7.7.6 DNA-directed RNA polymerase
      K00960 rpo13; DNA-directed RNA polymerase subunit 13 [EC:2.7.7.6]
      K02999 RPA1, POLR1A; DNA-directed RNA polymerase I subunit RPA1 [EC:2.7.7.6]
      K03002 RPA2, POLR1B; DNA-directed RNA polymerase I subunit RPA2 [EC:2.7.7.6]
      K03006 RPB1, POLR2A; DNA-directed RNA polymerase II subunit RPB1 [EC:2.7.7.6]
      K03010 RPB2, POLR2B; DNA-directed RNA polymerase II subunit RPB2 [EC:2.7.7.6]
      K03018 RPC1, POLR3A; DNA-directed RNA polymerase III subunit RPC1 [EC:2.7.7.6]
      K03021 RPC2, POLR3B; DNA-directed RNA polymerase III subunit RPC2 [EC:2.7.7.6]
      K03040 rpoA; DNA-directed RNA polymerase subunit alpha [EC:2.7.7.6]
      K03041 rpoA1; DNA-directed RNA polymerase subunit A' [EC:2.7.7.6]
      K03042 rpoA2; DNA-directed RNA polymerase subunit A" [EC:2.7.7.6]
      K03043 rpoB; DNA-directed RNA polymerase subunit beta [EC:2.7.7.6]
      K03044 rpoB1; DNA-directed RNA polymerase subunit B' [EC:2.7.7.6]
      K03045 rpoB2; DNA-directed RNA polymerase subunit B" [EC:2.7.7.6]
      K03046 rpoC; DNA-directed RNA polymerase subunit beta' [EC:2.7.7.6]
      K03047 rpoD; DNA-directed RNA polymerase subunit D [EC:2.7.7.6]
      K03049 rpoE1; DNA-directed RNA polymerase subunit E' [EC:2.7.7.6]
      K03051 rpoF; DNA-directed RNA polymerase subunit F [EC:2.7.7.6]
      K03052 rpoG; DNA-directed RNA polymerase subunit G [EC:2.7.7.6]
      K03053 rpoH; DNA-directed RNA polymerase subunit H [EC:2.7.7.6]
      K03054 rpoI; DNA-directed RNA polymerase subunit I [EC:2.7.7.6]
      K03055 rpoK; DNA-directed RNA polymerase subunit K [EC:2.7.7.6]
      K03056 rpoL; DNA-directed RNA polymerase subunit L [EC:2.7.7.6]
      K03058 rpoN; DNA-directed RNA polymerase subunit N [EC:2.7.7.6]
      K03059 rpoP; DNA-directed RNA polymerase subunit P [EC:2.7.7.6]
      K03060 rpoZ; DNA-directed RNA polymerase subunit omega [EC:2.7.7.6]
      K10908 POLRMT, RPO41; DNA-directed RNA polymerase, mitochondrial [EC:2.7.7.6]
      K13797 rpoBC; DNA-directed RNA polymerase subunit beta-beta' [EC:2.7.7.6]
      K13798 rpoB; DNA-directed RNA polymerase subunit B [EC:2.7.7.6]
      K16250 NRPD1; DNA-directed RNA polymerase IV subunit 1 [EC:2.7.7.6]
      K16251 NRPE1; DNA-directed RNA polymerase V subunit 1 [EC:2.7.7.6]
      K16252 NRPD2, NRPE2; DNA-directed RNA polymerase IV and V subunit 2 [EC:2.7.7.6]
      K21081 RPO18; Poxviridae DNA-directed RNA polymerase 18 kDa subunit [EC:2.7.7.6]
      K21239 gp50; Schitoviridae virion DNA-directed RNA polymerase [EC:2.7.7.6]
      K21313 1; Autographiviridae RNA polymerase [EC:2.7.7.6]
      K25273 RPO147; Poxviridae DNA-directed RNA polymerase 147 kDa subunit [EC:2.7.7.6]
      K25274 RPO132; Poxviridae DNA-directed RNA polymerase 133 kDa subunit [EC:2.7.7.6]
      K25275 RPO30; Poxviridae DNA-directed RNA polymerase 30 kDa subunit [EC:2.7.7.6]
      K25276 RPO35; Poxviridae DNA-directed RNA polymerase 35 kDa subunit [EC:2.7.7.6]
      K25277 RPO22; Poxviridae DNA-directed RNA polymerase 22 kDa subunit [EC:2.7.7.6]
      K25278 RPO7; Poxviridae DNA-directed RNA polymerase 7 kDa subunit [EC:2.7.7.6]
      K25279 RPO19; Poxviridae DNA-directed RNA polymerase 19 kDa subunit [EC:2.7.7.6]
      K26135 LEF-8; Baculoviridae probable DNA-directed RNA polymerase catalytic subunit [EC:2.7.7.6]
      K26368 FV3-008R; Iridoviridae putative DNA-directed RNA polymerase [EC:2.7.7.6]
      K26369 FV3-062L; Iridoviridae putative DNA-directed RNA polymerase II subunit RPB2 [EC:2.7.7.6]
      K26370 IIV6-343L; Iridovirus probable DNA-directed RNA polymerase subunit [EC:2.7.7.6]
      K26372 NP1450L; Asfivirus DNA-directed RNA polymerase RPB1 [EC:2.7.7.6]
      K26373 EP1242L; Asfivirus DNA-directed RNA polymerase RPB2 [EC:2.7.7.6]
    2.7.7.7 DNA-directed DNA polymerase
      K02319 pol; DNA polymerase, archaea type [EC:2.7.7.7]
      K02320 POLA1; DNA polymerase alpha subunit A [EC:2.7.7.7]
      K02322 polC; DNA polymerase II large subunit [EC:2.7.7.7]
      K02323 polB; DNA polymerase II small subunit [EC:2.7.7.7]
      K02324 POLE; DNA polymerase epsilon subunit 1 [EC:2.7.7.7]
      K02325 POLE2; DNA polymerase epsilon subunit 2 [EC:2.7.7.7]
      K02326 POLE3; DNA polymerase epsilon subunit 3 [EC:2.7.7.7]
      K02327 POLD1; DNA polymerase delta subunit 1 [EC:2.7.7.7]
      K02330 POLB; DNA polymerase beta [EC:2.7.7.7 4.2.99.-]
      K02331 POL5, MYBBP1A; DNA polymerase phi [EC:2.7.7.7]
      K02332 POLG; DNA polymerase gamma 1 [EC:2.7.7.7]
      K02334 dpo; DNA polymerase bacteriophage-type [EC:2.7.7.7]
      K02335 polA; DNA polymerase I [EC:2.7.7.7]
      K02336 polB; DNA polymerase II [EC:2.7.7.7]
      K02337 dnaE; DNA polymerase III subunit alpha [EC:2.7.7.7]
      K02338 dnaN; DNA polymerase III subunit beta [EC:2.7.7.7]
      K02339 holC; DNA polymerase III subunit chi [EC:2.7.7.7]
      K02340 holA; DNA polymerase III subunit delta [EC:2.7.7.7]
      K02341 holB; DNA polymerase III subunit delta' [EC:2.7.7.7]
      K02342 dnaQ; DNA polymerase III subunit epsilon [EC:2.7.7.7]
      K02343 dnaX; DNA polymerase III subunit gamma/tau [EC:2.7.7.7]
      K02344 holD; DNA polymerase III subunit psi [EC:2.7.7.7]
      K02345 holE; DNA polymerase III subunit theta [EC:2.7.7.7]
      K02346 dinB; DNA polymerase IV [EC:2.7.7.7]
      K02349 POLQ; DNA polymerase theta [EC:2.7.7.7]
      K02350 REV3L, POLZ; DNA polymerase zeta [EC:2.7.7.7]
      K03506 POLE4; DNA polymerase epsilon subunit 4 [EC:2.7.7.7]
      K03508 POLZ2, rev7; DNA polymerase zeta [EC:2.7.7.7]
      K03509 POLH; DNA polymerase eta [EC:2.7.7.7]
      K03510 POLI; DNA polymerase iota [EC:2.7.7.7]
      K03511 POLK; DNA polymerase kappa [EC:2.7.7.7]
      K03512 POLL; DNA polymerase lambda [EC:2.7.7.7 4.2.99.-]
      K03513 POLM; DNA polymerase mu [EC:2.7.7.7]
      K03763 polC; DNA polymerase III subunit alpha, Gram-positive type [EC:2.7.7.7]
      K04479 dbh; DNA polymerase IV (archaeal DinB-like DNA polymerase) [EC:2.7.7.7]
      K10981 POL4; DNA polymerase IV [EC:2.7.7.7]
      K14159 rnhA-dnaQ; ribonuclease HI / DNA polymerase III subunit epsilon [EC:3.1.26.4 2.7.7.7]
      K14162 dnaE2; error-prone DNA polymerase [EC:2.7.7.7]
      K16618 POLN; DNA polymerase nu [EC:2.7.7.7]
      K18942 gp43; Straboviridae DNA polymerase [EC:2.7.7.7]
      K18963 pol; Baculoviridae DNA polymerase [EC:2.7.7.7]
      K18964 UL30, UL54, BALF5, U38; Herpesviridae DNA polymerase catalytic subunit [EC:2.7.7.7]
      K21037 P; Hepadnaviridae DNA polymerase / reverse transcriptase / ribonuclease H [EC:2.7.7.7 2.7.7.49 3.1.26.4]
      K21237 gp2; Salasmaviridae DNA polymerase [EC:2.7.7.7]
      K21238 gp5; Autographiviridae DNA-directed DNA polymerase [EC:2.7.7.7]
      K21314 pol; Demerecviridae DNA polymerase [EC:2.7.7.7]
      K21923 POL; Adenoviridae DNA polymerase [EC:2.7.7.7]
      K22761 PRIMPOL; DNA-directed primase/polymerase protein [EC:2.7.7.102 2.7.7.7]
      K24802 RT; HIV-1 reverse transcriptase / ribonuclease H [EC:2.7.7.49 2.7.7.7 3.1.26.13]
      K25055 RT; HTLV-1 reverse transcriptase / ribonuclease H [EC:2.7.7.49 2.7.7.7 3.1.26.4]
      K25268 POL; Poxviridae DNA polymerase [EC:2.7.7.7 3.1.11.-]
      K26366 ORF1; Ascoviridae DNA polymerase [EC:2.7.7.7]
      K26367 FV3-060R; Iridoviridae putative DNA polymerase [EC:2.7.7.7]
      K26378 O174L; Asfivirus repair DNA polymerase X [EC:2.7.7.7]
      K26379 DPOL; Asfivirus DNA polymerase beta [EC:2.7.7.7]
    2.7.7.8 polyribonucleotide nucleotidyltransferase
      K00962 pnp, PNPT1; polyribonucleotide nucleotidyltransferase [EC:2.7.7.8]
    2.7.7.9 UTP---glucose-1-phosphate uridylyltransferase
      K00963 UGP2, galU, galF; UTP--glucose-1-phosphate uridylyltransferase [EC:2.7.7.9]
      K22920 UGP3; UTP---glucose-1-phosphate uridylyltransferase [EC:2.7.7.9]
      K28660 cugP; UTP---glucose-1-phosphate uridylyltransferase [EC:2.7.7.9]
    2.7.7.10 UTP---hexose-1-phosphate uridylyltransferase
    2.7.7.11 UTP---xylose-1-phosphate uridylyltransferase
    2.7.7.12 UDP-glucose---hexose-1-phosphate uridylyltransferase
      K00965 galT, GALT; UDPglucose--hexose-1-phosphate uridylyltransferase [EC:2.7.7.12]
    2.7.7.13 mannose-1-phosphate guanylyltransferase
      K00966 GMPP; mannose-1-phosphate guanylyltransferase [EC:2.7.7.13]
      K00971 manC, cpsB; mannose-1-phosphate guanylyltransferase [EC:2.7.7.13]
      K16011 algA, xanB, rfbA, wbpW, pslB; mannose-1-phosphate guanylyltransferase / mannose-6-phosphate isomerase [EC:2.7.7.13 5.3.1.8]
      K16881 K16881; mannose-1-phosphate guanylyltransferase / phosphomannomutase [EC:2.7.7.13 5.4.2.8]
    2.7.7.14 ethanolamine-phosphate cytidylyltransferase
      K00967 PCYT2; ethanolamine-phosphate cytidylyltransferase [EC:2.7.7.14]
    2.7.7.15 choline-phosphate cytidylyltransferase
      K00968 PCYT1; choline-phosphate cytidylyltransferase [EC:2.7.7.15]
      K25658 licC; choline-phosphate cytidylyltransferase [EC:2.7.7.15]
    2.7.7.18 nicotinate-nucleotide adenylyltransferase
      K00969 nadD; nicotinate-nucleotide adenylyltransferase [EC:2.7.7.18]
      K06210 NMNAT; nicotinamide mononucleotide adenylyltransferase [EC:2.7.7.1 2.7.7.18]
    2.7.7.19 polynucleotide adenylyltransferase
      K00970 pcnB; poly(A) polymerase [EC:2.7.7.19]
      K03514 PAPD5_7, TRF4; non-canonical poly(A) RNA polymerase PAPD5/7 [EC:2.7.7.19]
      K11700 CID12; poly(A) RNA polymerase Cid12 [EC:2.7.7.19]
      K14079 PAPD4, GLD2; poly(A) RNA polymerase GLD2 [EC:2.7.7.19]
      K14376 PAP; poly(A) polymerase [EC:2.7.7.19]
      K18060 MTPAP; poly(A) RNA polymerase, mitochondrial [EC:2.7.7.19]
      K18709 TUT1; speckle targeted PIP5K1A-regulated poly(A) polymerase [EC:2.7.7.19 2.7.7.52]
      K21315 PAPL; Poxviridae poly(A) polymerase catalytic subunit [EC:2.7.7.19]
      K23034 TENT5C, FAM46C; terminal nucleotidyltransferase 5C [EC:2.7.7.19]
      K23035 TENT5D, FAM46D; terminal nucleotidyltransferase 5D [EC:2.7.7.19]
    2.7.7.22 mannose-1-phosphate guanylyltransferase (GDP)
    2.7.7.23 UDP-N-acetylglucosamine diphosphorylase
      K00972 UAP1; UDP-N-acetylglucosamine/UDP-N-acetylgalactosamine diphosphorylase [EC:2.7.7.23 2.7.7.83]
      K04042 glmU; bifunctional UDP-N-acetylglucosamine pyrophosphorylase / glucosamine-1-phosphate N-acetyltransferase [EC:2.7.7.23 2.3.1.157]
      K11528 glmU; UDP-N-acetylglucosamine pyrophosphorylase [EC:2.7.7.23]
      K23144 K23144; UDP-N-acetylglucosamine diphosphorylase / glucose-1-phosphate thymidylyltransferase / UDP-N-acetylgalactosamine diphosphorylase / glucosamine-1-phosphate N-acetyltransferase / galactosamine-1-phosphate N-acetyltransferase [EC:2.7.7.23 2.7.7.24 2.7.7.83 2.3.1.157 2.3.1.276]
    2.7.7.24 glucose-1-phosphate thymidylyltransferase
      K00973 rfbA, rmlA, rffH; glucose-1-phosphate thymidylyltransferase [EC:2.7.7.24]
      K23144 K23144; UDP-N-acetylglucosamine diphosphorylase / glucose-1-phosphate thymidylyltransferase / UDP-N-acetylgalactosamine diphosphorylase / glucosamine-1-phosphate N-acetyltransferase / galactosamine-1-phosphate N-acetyltransferase [EC:2.7.7.23 2.7.7.24 2.7.7.83 2.3.1.157 2.3.1.276]
    2.7.7.27 glucose-1-phosphate adenylyltransferase
      K00975 glgC; glucose-1-phosphate adenylyltransferase [EC:2.7.7.27]
    2.7.7.28 nucleoside-triphosphate-aldose-1-phosphate nucleotidyltransferase
    2.7.7.30 fucose-1-phosphate guanylyltransferase
      K00976 FPGT; fucose-1-phosphate guanylyltransferase [EC:2.7.7.30]
      K25314 FKGP, fkp; fucokinase / fucose-1-phosphate guanylyltransferase [EC:2.7.1.52 2.7.7.30]
      K25315 AFKP80; arabinokinase / fucokinase / arabinose-1-phosphate guanylyltransferase / fucose-1-phosphate guanylyltransferase [EC:2.7.1.- 2.7.7.- 2.7.1.52 2.7.7.30]
    2.7.7.31 DNA nucleotidylexotransferase
      K00977 DNTT; DNA nucleotidylexotransferase [EC:2.7.7.31]
    2.7.7.32 galactose-1-phosphate thymidylyltransferase
    2.7.7.33 glucose-1-phosphate cytidylyltransferase
      K00978 rfbF; glucose-1-phosphate cytidylyltransferase [EC:2.7.7.33]
    2.7.7.34 glucose-1-phosphate guanylyltransferase
    2.7.7.35 ADP ribose phosphorylase
    2.7.7.36 aldose-1-phosphate adenylyltransferase
    2.7.7.37 aldose-1-phosphate nucleotidyltransferase
    2.7.7.38 3-deoxy-manno-octulosonate cytidylyltransferase
      K00979 kdsB; 3-deoxy-manno-octulosonate cytidylyltransferase (CMP-KDO synthetase) [EC:2.7.7.38]
    2.7.7.39 glycerol-3-phosphate cytidylyltransferase
      K00980 tagD; glycerol-3-phosphate cytidylyltransferase [EC:2.7.7.39]
    2.7.7.40 D-ribitol-5-phosphate cytidylyltransferase
      K21030 tarI; D-ribitol-5-phosphate cytidylyltransferase [EC:2.7.7.40]
      K21031 ISPD; D-ribitol-5-phosphate cytidylyltransferase [EC:2.7.7.40]
      K21681 bcs1; ribitol-5-phosphate 2-dehydrogenase (NADP+) / D-ribitol-5-phosphate cytidylyltransferase [EC:1.1.1.405 2.7.7.40]
    2.7.7.41 phosphatidate cytidylyltransferase
      K00981 E2.7.7.41, CDS1, CDS2, cdsA; phosphatidate cytidylyltransferase [EC:2.7.7.41]
    2.7.7.42 [glutamine synthetase] adenylyltransferase
      K00982 glnE; [glutamine synthetase] adenylyltransferase / [glutamine synthetase]-adenylyl-L-tyrosine phosphorylase [EC:2.7.7.42 2.7.7.89]
    2.7.7.43 N-acylneuraminate cytidylyltransferase
      K00983 neuA, nnaC; N-acylneuraminate cytidylyltransferase [EC:2.7.7.43]
      K21749 CMAS; N-acylneuraminate/3-deoxy-D-glycero-D-galacto-nononate cytidylyltransferase [EC:2.7.7.43 2.7.7.92]
    2.7.7.44 glucuronate-1-phosphate uridylyltransferase
    2.7.7.45 guanosine-triphosphate guanylyltransferase
    2.7.7.46 gentamicin 2''-nucleotidyltransferase
      K17881 aadB; aminoglycoside 2''-adenylyltransferase [EC:2.7.7.46]
    2.7.7.47 streptomycin 3''-adenylyltransferase
      K00984 aadA; streptomycin 3"-adenylyltransferase [EC:2.7.7.47]
    2.7.7.48 RNA-directed RNA polymerase
      K00985 3D; Enterovirus RNA-directed RNA polymerase [EC:2.7.7.48]
      K11699 RDR, RDRP; RNA-dependent RNA polymerase [EC:2.7.7.48]
      K19376 L; Morbillivirus RNA-directed RNA polymerase L [EC:2.7.7.48 3.6.1.- 2.7.7.88 2.1.1.375]
      K19389 PB1; Influenza virus RNA-directed RNA polymerase catalytic subunit [EC:2.7.7.48]
      K21316 L; Lyssavirus RNA-directed RNA polymerase L [EC:2.7.7.48 3.6.1.- 2.7.7.88 2.1.1.375]
      K21924 L; Bornaviridae RNA-directed RNA polymerase L [EC:2.7.7.48]
      K22472 NS5B; Hepatitis C virus RNA-dependent RNA polymerase [EC:2.7.7.48]
      K25021 nsp12; Coronaviridae RNA-directed RNA polymerase [EC:2.7.7.48]
      K25303 L; Mammarenavirus RNA-directed RNA polymerase L [EC:2.7.7.48 3.1.-.-]
      K25309 VP1; Rotavirus RNA-directed RNA polymerase [EC:2.7.7.48]
      K25311 VP1; Coltivirus RNA-directed RNA polymerase [EC:2.7.7.48]
      K25323 NS7; Norovirus RNA-directed RNA polymerase [EC:2.7.7.48]
      K25332 NS5; Flavivirus RNA-directed RNA polymerase NS5 [EC:2.1.1.56. 2.1.1.57 2.7.7.48]
      K25333 L; Ebolavirus RNA-directed RNA polymerase L [EC:2.7.7.48 2.7.7.88 3.6.1.- 2.1.1.-]
      K25336 L; Marburgvirus RNA-directed RNA polymerase L [EC:2.7.7.48 2.7.7.88 3.6.1.- 2.1.1.-]
      K25345 L; Peribunyaviridae RNA-directed RNA polymerase L [EC:2.7.7.48 3.1.-.-]
      K25347 L; Orthonairovirus RNA-dependent RNA polymerase L [EC:2.7.7.48 3.4.19.12]
      K25521 L; Respirovirus RNA-directed RNA polymerase L [EC:2.7.7.48 3.6.1.- 2.7.7.88 2.1.1.375]
      K26131 L; Henipavirus RNA-directed RNA polymerase L [EC:2.7.7.48 3.6.1.- 2.7.7.88 2.1.1.375]
      K26132 L; Orthorubulavirus/Pararubulavirus RNA-directed RNA polymerase L [EC:2.7.7.48 3.6.1.- 2.7.7.88 2.1.1.375]
      K26133 L; Pneumoviridae RNA-directed RNA polymerase L [EC:2.7.7.48 3.6.1.- 2.7.7.88 2.1.1.375]
      K26134 L; Hantaviridae RNA-directed RNA polymerase L [EC:2.7.7.48 3.1.-.-]
      K26140 nsP4; Alphavirus RNA-directed RNA polymerase nsP4 [EC:2.7.7.48]
      K26261 S1; Seadornavirus RNA-directed RNA polymerase VP1 [EC:2.7.7.48]
      K26262 VP1; Orbivirus RNA-directed RNA polymerase [EC:2.7.7.48]
      K26263 S2; Dinovernavirus RNA-directed RNA polymerase VP2 [EC:2.7.7.48]
      K26264 S2; Aquareovirus/Orthoreovirus RNA-directed RNA polymerase VP2 [EC:2.7.7.48]
      K26265 S2; Picobirnaviridae RNA-dependent RNA polymerase [EC:2.7.7.48]
      K26268 VP1; Birnaviridae RNA-directed RNA polymerase [EC:2.7.7.48]
      K26275 L; Rhabdoviridae RNA-directed RNA polymerase L [EC:2.7.7.48 3.6.1.- 2.7.7.88 2.1.1.375]
      K26276 L; Novirhabdovirus RNA-directed RNA polymerase L [EC:2.7.7.48 3.6.1.- 2.7.7.88 2.1.1.375]
      K26277 L; Reptarenavirus RNA-directed RNA polymerase L [EC:2.7.7.48 3.1.-.-]
      K26278 PB1; Quaranjavirus RNA-directed RNA polymerase catalytic subunit [EC:2.7.7.48]
      K26279 P2; Thogotovirus RNA-directed RNA polymerase catalytic subunit [EC:2.7.7.48]
      K26280 L; Tospoviridae RNA-directed RNA polymerase L [EC:2.7.7.48 3.1.-.-]
      K26394 RdRp; Alphatetraviridae methyltransferase/helicase/RNA-directed RNA polymerase [EC:2.1.1.- 2.7.7.48 5.6.2.5]
      K26395 RdRp; Alphanodavirus RNA-directed RNA polymerase [EC:2.7.7.48]
      K26396 RdRp; Betanodavirus RNA-directed RNA polymerase [EC:2.7.7.48]
      K26517 ORF1; Panicovirus RNA-directed RNA polymerase [EC:2.7.7.48]
      K26525 ORF1; Dianthovirus RNA-directed RNA polymerase [EC:2.7.7.48]
      K26694 L; Phenuiviridae RNA-directed RNA polymerase L [EC:2.7.7.48 3.1.-.-]
    2.7.7.49 RNA-directed DNA polymerase
      K00986 ltrA; RNA-directed DNA polymerase [EC:2.7.7.49]
      K11126 TERT, EST2; telomerase reverse transcriptase [EC:2.7.7.49]
      K21037 P; Hepadnaviridae DNA polymerase / reverse transcriptase / ribonuclease H [EC:2.7.7.7 2.7.7.49 3.1.26.4]
      K21038 brt; Bordetella phage reverse transcriptase [EC:2.7.7.49]
      K24802 RT; HIV-1 reverse transcriptase / ribonuclease H [EC:2.7.7.49 2.7.7.7 3.1.26.13]
      K25055 RT; HTLV-1 reverse transcriptase / ribonuclease H [EC:2.7.7.49 2.7.7.7 3.1.26.4]
    2.7.7.50 mRNA guanylyltransferase
      K00987 CEG1; mRNA guanylyltransferase [EC:2.7.7.50]
      K13917 RNGTT; mRNA-capping enzyme [EC:2.7.7.50 3.6.1.74]
      K21243 LEF-4; Baculoviridae DNA-dependent RNA polymerase subunit LEF-4 [EC:2.7.7.50]
      K25310 VP3; Rotavirus protein VP3 [EC:3.1.4.- 2.7.7.50 2.1.1.56]
      K25991 D1R; Poxviridae mRNA-capping enzyme catalytic subunit [EC:3.1.3.33 2.7.7.50 2.1.1.56]
      K26429 NP868R; Asfivirus mRNA-capping enzyme [EC:3.1.3.33 2.7.7.50 2.1.1.56]
    2.7.7.51 adenylylsulfate---ammonia adenylyltransferase
    2.7.7.52 RNA uridylyltransferase
      K13291 TUT; terminal uridylyltransferase [EC:2.7.7.52]
      K18709 TUT1; speckle targeted PIP5K1A-regulated poly(A) polymerase [EC:2.7.7.19 2.7.7.52]
    2.7.7.53 ATP adenylyltransferase
      K00988 APA1_2; sulfate adenylyltransferase (ADP) / ATP adenylyltransferase [EC:2.7.7.5 2.7.7.53]
      K19710 E2.7.7.53; ATP adenylyltransferase [EC:2.7.7.53]
    2.7.7.56 tRNA nucleotidyltransferase
      K00989 rph; ribonuclease PH [EC:2.7.7.56]
    2.7.7.57 N-methylphosphoethanolamine cytidylyltransferase
    2.7.7.59 [protein-PII] uridylyltransferase
      K00990 glnD; [protein-PII] uridylyltransferase [EC:2.7.7.59]
    2.7.7.60 2-C-methyl-D-erythritol 4-phosphate cytidylyltransferase
      K00991 ispD; 2-C-methyl-D-erythritol 4-phosphate cytidylyltransferase [EC:2.7.7.60]
      K12506 ispDF; 2-C-methyl-D-erythritol 4-phosphate cytidylyltransferase / 2-C-methyl-D-erythritol 2,4-cyclodiphosphate synthase [EC:2.7.7.60 4.6.1.12]
    2.7.7.61 citrate lyase holo-[acyl-carrier protein] synthase
      K05964 citX; holo-ACP synthase [EC:2.7.7.61]
      K13927 citXG; holo-ACP synthase / triphosphoribosyl-dephospho-CoA synthase [EC:2.7.7.61 2.4.2.52]
    2.7.7.62 adenosylcobinamide-phosphate guanylyltransferase
      K02231 cobP, cobU; adenosylcobinamide kinase / adenosylcobinamide-phosphate guanylyltransferase [EC:2.7.1.156 2.7.7.62]
      K19712 cobY; adenosylcobinamide-phosphate guanylyltransferase [EC:2.7.7.62]
    2.7.7.64 UTP-monosaccharide-1-phosphate uridylyltransferase
      K12447 USP; UDP-sugar pyrophosphorylase [EC:2.7.7.64]
    2.7.7.65 diguanylate cyclase
      K02488 pleD; two-component system, cell cycle response regulator [EC:2.7.7.65]
      K11444 wspR; two-component system, chemotaxis family, response regulator WspR [EC:2.7.7.65]
      K13069 E2.7.7.65; diguanylate cyclase [EC:2.7.7.65]
      K13590 dgcB; diguanylate cyclase [EC:2.7.7.65]
      K18967 dge1; diguanylate cyclase [EC:2.7.7.65]
      K18968 adrA; diguanylate cyclase [EC:2.7.7.65]
      K20954 acgB; diguanylate cyclase [EC:2.7.7.65]
      K20955 cdgK; diguanylate cyclase [EC:2.7.7.65]
      K20956 cdgA; diguanylate cyclase [EC:2.7.7.65]
      K20957 cdgH; diguanylate cyclase [EC:2.7.7.65]
      K20958 cdgL; diguanylate cyclase [EC:2.7.7.65]
      K20959 cdgM; diguanylate cyclase [EC:2.7.7.65]
      K20960 K20960; diguanylate cyclase [EC:2.7.7.65]
      K20961 vpvC; diguanylate cyclase [EC:2.7.7.65]
      K21019 sadC; diguanylate cyclase [EC:2.7.7.65]
      K21020 siaD; diguanylate cyclase [EC:2.7.7.65]
      K21021 tpbB; diguanylate cyclase [EC:2.7.7.65]
      K21022 roeA; diguanylate cyclase [EC:2.7.7.65]
      K21023 mucR; diguanylate cyclase [EC:2.7.7.65]
      K21084 yegE; diguanylate cyclase [EC:2.7.7.65]
      K21085 yedQ; diguanylate cyclase [EC:2.7.7.65]
      K21088 ydaM; diguanylate cyclase [EC:2.7.7.65]
    2.7.7.66 malonate decarboxylase holo-[acyl-carrier protein] synthase
      K13934 mdcG; phosphoribosyl-dephospho-CoA transferase [EC:2.7.7.66]
    2.7.7.67 CDP-2,3-bis-(O-geranylgeranyl)-sn-glycerol synthase
      K19664 carS; CDP-2,3-bis-(O-geranylgeranyl)-sn-glycerol synthase [EC:2.7.7.67]
    2.7.7.68 2-phospho-L-lactate guanylyltransferase
      K14941 cofC, fbiD; 2-phospho-L-lactate/phosphoenolpyruvate guanylyltransferase [EC:2.7.7.68 2.7.7.105]
    2.7.7.69 GDP-L-galactose/GDP-D-glucose: hexose 1-phosphate guanylyltransferase
      K14190 VTC2_5; GDP-L-galactose phosphorylase [EC:2.7.7.69]
    2.7.7.70 D-glycero-beta-D-manno-heptose 1-phosphate adenylyltransferase
      K03272 gmhC, hldE, waaE, rfaE; D-beta-D-heptose 7-phosphate kinase / D-beta-D-heptose 1-phosphate adenosyltransferase [EC:2.7.1.167 2.7.7.70]
      K21345 rfaE2; D-glycero-beta-D-manno-heptose 1-phosphate adenylyltransferase [EC:2.7.7.70]
    2.7.7.71 D-glycero-alpha-D-manno-heptose 1-phosphate guanylyltransferase
      K15669 hddC; D-glycero-alpha-D-manno-heptose 1-phosphate guanylyltransferase [EC:2.7.7.71]
    2.7.7.72 CCA tRNA nucleotidyltransferase
      K00974 cca; tRNA nucleotidyltransferase (CCA-adding enzyme) [EC:2.7.7.72 3.1.3.- 3.1.4.-]
      K07558 K07558, cca; tRNA nucleotidyltransferase (CCA-adding enzyme) [EC:2.7.7.72]
    2.7.7.73 sulfur carrier protein ThiS adenylyltransferase
      K03148 thiF; sulfur carrier protein ThiS adenylyltransferase [EC:2.7.7.73]
    2.7.7.74 1L-myo-inositol 1-phosphate cytidylyltransferase
      K07281 ipct; 1L-myo-inositol 1-phosphate cytidylyltransferase [EC:2.7.7.74]
      K23992 K23992; 1L-myo-inositol 1-phosphate cytidylyltransferase / CDP-L-myo-inositol myo-inositolphosphotransferase [EC:2.7.7.74 2.7.8.34]
    2.7.7.75 molybdopterin adenylyltransferase
      K03638 moaB; molybdopterin adenylyltransferase [EC:2.7.7.75]
      K03831 mogA; molybdopterin adenylyltransferase [EC:2.7.7.75]
      K15376 GPHN; gephyrin [EC:2.10.1.1 2.7.7.75]
    2.7.7.76 molybdenum cofactor cytidylyltransferase
      K07141 mocA; molybdenum cofactor cytidylyltransferase [EC:2.7.7.76]
    2.7.7.77 molybdenum cofactor guanylyltransferase
      K03752 mobA; molybdenum cofactor guanylyltransferase [EC:2.7.7.77]
      K13818 mobAB; molybdopterin-guanine dinucleotide biosynthesis protein [EC:2.7.7.77]
    2.7.7.78 GDP-D-glucose phosphorylase
      K15630 VTC2; GDP-D-glucose phosphorylase [EC:2.7.7.78]
    2.7.7.79 tRNAHis guanylyltransferase
      K10761 THG1; tRNA(His) guanylyltransferase [EC:2.7.7.79]
    2.7.7.80 molybdopterin-synthase adenylyltransferase
      K11996 MOCS3, UBA4; adenylyltransferase and sulfurtransferase [EC:2.7.7.80 2.8.1.11]
      K21029 moeB; molybdopterin-synthase adenylyltransferase [EC:2.7.7.80]
      K21147 moeZR, moeBR; sulfur-carrier protein adenylyltransferase/sulfurtransferase [EC:2.7.7.80 2.7.7.- 2.8.1.11 2.8.1.-]
    2.7.7.81 pseudaminic acid cytidylyltransferase
      K15899 pseF; pseudaminic acid cytidylyltransferase [EC:2.7.7.81]
    2.7.7.82 CMP-N,N'-diacetyllegionaminic acid synthase
      K18431 legF, ptmB; CMP-N,N'-diacetyllegionaminic acid synthase [EC:2.7.7.82]
    2.7.7.83 UDP-N-acetylgalactosamine diphosphorylase
      K00972 UAP1; UDP-N-acetylglucosamine/UDP-N-acetylgalactosamine diphosphorylase [EC:2.7.7.23 2.7.7.83]
      K23144 K23144; UDP-N-acetylglucosamine diphosphorylase / glucose-1-phosphate thymidylyltransferase / UDP-N-acetylgalactosamine diphosphorylase / glucosamine-1-phosphate N-acetyltransferase / galactosamine-1-phosphate N-acetyltransferase [EC:2.7.7.23 2.7.7.24 2.7.7.83 2.3.1.157 2.3.1.276]
    2.7.7.84 2'-5' oligoadenylate synthase
      K14216 OAS; 2'-5'-oligoadenylate synthetase [EC:2.7.7.84]
    2.7.7.85 diadenylate cyclase
      K07067 disA; diadenylate cyclase [EC:2.7.7.85]
      K18672 dacA; diadenylate cyclase [EC:2.7.7.85]
    2.7.7.86 cyclic GMP-AMP synthase
      K17834 CGAS, MB21D1; cyclic GMP-AMP synthase [EC:2.7.7.86]
    2.7.7.87 L-threonylcarbamoyladenylate synthase
      K07566 tsaC, rimN, SUA5, YRDC; L-threonylcarbamoyladenylate synthase [EC:2.7.7.87]
    2.7.7.88 GDP polyribonucleotidyltransferase
      K19376 L; Morbillivirus RNA-directed RNA polymerase L [EC:2.7.7.48 3.6.1.- 2.7.7.88 2.1.1.375]
      K21316 L; Lyssavirus RNA-directed RNA polymerase L [EC:2.7.7.48 3.6.1.- 2.7.7.88 2.1.1.375]
      K25333 L; Ebolavirus RNA-directed RNA polymerase L [EC:2.7.7.48 2.7.7.88 3.6.1.- 2.1.1.-]
      K25336 L; Marburgvirus RNA-directed RNA polymerase L [EC:2.7.7.48 2.7.7.88 3.6.1.- 2.1.1.-]
      K25521 L; Respirovirus RNA-directed RNA polymerase L [EC:2.7.7.48 3.6.1.- 2.7.7.88 2.1.1.375]
      K26131 L; Henipavirus RNA-directed RNA polymerase L [EC:2.7.7.48 3.6.1.- 2.7.7.88 2.1.1.375]
      K26132 L; Orthorubulavirus/Pararubulavirus RNA-directed RNA polymerase L [EC:2.7.7.48 3.6.1.- 2.7.7.88 2.1.1.375]
      K26133 L; Pneumoviridae RNA-directed RNA polymerase L [EC:2.7.7.48 3.6.1.- 2.7.7.88 2.1.1.375]
      K26275 L; Rhabdoviridae RNA-directed RNA polymerase L [EC:2.7.7.48 3.6.1.- 2.7.7.88 2.1.1.375]
      K26276 L; Novirhabdovirus RNA-directed RNA polymerase L [EC:2.7.7.48 3.6.1.- 2.7.7.88 2.1.1.375]
    2.7.7.89 [glutamine synthetase]-adenylyl-L-tyrosine phosphorylase
      K00982 glnE; [glutamine synthetase] adenylyltransferase / [glutamine synthetase]-adenylyl-L-tyrosine phosphorylase [EC:2.7.7.42 2.7.7.89]
    2.7.7.90 8-amino-3,8-dideoxy-manno-octulosonate cytidylyltransferase
    2.7.7.91 valienol-1-phosphate guanylyltransferase
      K20427 acbR, vldB; valienol-1-phosphate guanylyltransferase [EC:2.7.7.91]
    2.7.7.92 3-deoxy-D-glycero-D-galacto-nonulopyranosonate cytidylyltransferase
      K21749 CMAS; N-acylneuraminate/3-deoxy-D-glycero-D-galacto-nononate cytidylyltransferase [EC:2.7.7.43 2.7.7.92]
      K21750 E2.7.7.92; 3-deoxy-D-glycero-D-galacto-nononate cytidylyltransferase [EC:2.7.7.92]
    2.7.7.93 phosphonoformate cytidylyltransferase
      K12908 phpF; phosphonoformate cytidylyltransferase [EC:2.7.7.93]
    2.7.7.96 ADP-D-ribose pyrophosphorylase
      K13987 NUDT5; ADP-ribose diphosphatase / 8-oxo-dGDP phosphatase / ADP-D-ribose pyrophosphorylase [EC:3.6.1.13 3.6.1.58 2.7.7.96]
